# Myoclonic-astatic epilepsy
KEGG disease H01823
Also called: Doose syndrome
Category: Nervous system disease

Myoclonic astatic epilepsy (MAE), also known as Doose syndrome, is a generalized epilepsy syndrome of young children that includes multiple different seizure types, of which myoclonic and astatic seizures were the most prominent. The electro- encephalogram (EEG) tracings may be normal initially, but later develop a characteristic biparietal theta background rhythm, and irregularly generalized spike wave, and polyspike wave discharges. In general, children are developmentally normal before the onset of epilepsy and organic brain abnormalities are absent. Long-term prognosis varies from cessation of seizures with normal developmental outcome to intractable epilepsy with mental retardation. Favorable outcomes were reported in half to two-thirds of cases. Treatment strategies such as corticosteroids, ethosuximide, and valproate have been described as only partially effective, but newer anticonvulsants, such as levetiracetam and zonisamide, may provide additional seizure control. The most effective treatment reported to date appears to be the ketogenic diet.

Parent group
  Symptomatic generalized epilepsies

Subgroups
  Myoclonic-atonic epilepsy

Classification
  Human diseases in ICD-11 classification > 08 Diseases of the nervous system > Epilepsy or seizures > 8A61  Genetic or presumed genetic syndromes primarily expressed as epilepsy

Cross-references
  ICD-11: 8A61.22
  MeSH: D004831

References
  Kelley SA and Kossoff EH. Doose syndrome (myoclonic-astatic epilepsy): 40 years of progress. Dev Med Child Neurol 52:988-93 (2010) doi:10.1111/j.1469-8749.2010.03744.x
  Kilaru S and Bergqvist AG. Current treatment of myoclonic astatic epilepsy: clinical experience at the Children's Hospital of Philadelphia. Epilepsia 48:1703-7 (2007) doi:10.1111/j.1528-1167.2007.01186.x
